Evolution of transcriptional regulation of histidine metabolism in Gram-positive bacteria
Evolution of transcriptional regulation of histidine metabolism in Gram-positive bacteria. German A. Ashniev, et al. BMC Genomics. 2022;23(Suppl 6):558. PMC9413887, F1

Metabolic pathway of histidine biosynthesis in bacteria
